Pathway: UDP-N-acetyl-alpha-D-glucosamine biosynthesis
Organism: Bacillus caldolyticus

Class: Nucleotide-sugar biosynthesis

Sub-pathway: N-acetyl-alpha-D-glucosamine 1-phosphate from alpha-D-glucosamine 6-phosphate (route II)
Step 2 of 2: Bifunctional protein GlmU, gene glmU, UniProt P42817, EC 2.7.7.23, 2.3.1.157
  alpha-D-glucosamine 1-phosphate + acetyl-CoA = N-acetyl-alpha-D-glucosamine 1-phosphate + CoA + H(+) [RHEA:13725]
  N-acetyl-alpha-D-glucosamine 1-phosphate + UTP + H(+) = UDP-N-acetyl-alpha-D-glucosamine + diphosphate [RHEA:13509]
  Cofactors: Mg(2+)
  Location: Cytoplasm
  Function: Catalyzes the last two sequential reactions in the de novo biosynthetic pathway for UDP-N-acetylglucosamine (UDP-GlcNAc). The C-terminal domain catalyzes the transfer of acetyl group from acetyl coenzyme A to glucosamine-1-phosphate (GlcN-1-P) to produce N-acetylglucosamine-1-phosphate (GlcNAc-1-P), which is converted into UDP-GlcNAc by the transfer of uridine 5-monophosphate (from uridine 5-triphosphate), a reaction catalyzed by the N-terminal domain (By similarity).

Sub-pathway: UDP-N-acetyl-alpha-D-glucosamine from N-acetyl-alpha-D-glucosamine 1-phosphate
Step 1 of 1: Bifunctional protein GlmU, gene glmU, UniProt P42817, EC 2.7.7.23, 2.3.1.157
  alpha-D-glucosamine 1-phosphate + acetyl-CoA = N-acetyl-alpha-D-glucosamine 1-phosphate + CoA + H(+) [RHEA:13725]
  N-acetyl-alpha-D-glucosamine 1-phosphate + UTP + H(+) = UDP-N-acetyl-alpha-D-glucosamine + diphosphate [RHEA:13509]
  Cofactors: Mg(2+)
  Location: Cytoplasm
